Organism: Salmonella schwarzengrund (strain CVM19633)

Member: Phosphomethylpyrimidine synthase, gene thiC (SeSA_A4374), UniProt B4TQK4, EC 4.1.99.17
  5-amino-1-(5-phospho-beta-D-ribosyl)imidazole + S-adenosyl-L-methionine = 4-amino-2-methyl-5-(phosphooxymethyl)pyrimidine + CO + 5'-deoxyadenosine + formate + L-methionine + 3 H(+) [RHEA:24840]
  Cofactors: [4Fe-4S] cluster
  Evidence for the pathway: by sequence model
Member: Thiazole synthase, gene thiG (SeSA_A4370), UniProt B4TQK0, EC 2.8.1.10
  [ThiS sulfur-carrier protein]-C-terminal-Gly-aminoethanethioate + 2-iminoacetate + 1-deoxy-D-xylulose 5-phosphate = [ThiS sulfur-carrier protein]-C-terminal Gly-Gly + 2-[(2R,5Z)-2-carboxy-4-methylthiazol-5(2H)-ylidene]ethyl phosphate + 2 H2O + H(+) [RHEA:26297]
  Location: Cytoplasm
  Evidence for the pathway: by sequence model
Member: tRNA sulfurtransferase, gene thiI (SeSA_A0485), UniProt B4TMA5, EC 2.8.1.4
  [ThiI sulfur-carrier protein]-S-sulfanyl-L-cysteine + a uridine in tRNA + 2 reduced [2Fe-2S]-[ferredoxin] + ATP + H(+) = [ThiI sulfur-carrier protein]-L-cysteine + a 4-thiouridine in tRNA + 2 oxidized [2Fe-2S]-[ferredoxin] + AMP + diphosphate [RHEA:24176]
  [ThiS sulfur-carrier protein]-C-terminal Gly-Gly-AMP + S-sulfanyl-L-cysteinyl-[cysteine desulfurase] + AH2 = [ThiS sulfur-carrier protein]-C-terminal-Gly-aminoethanethioate + L-cysteinyl-[cysteine desulfurase] + A + AMP + 2 H(+) [RHEA:43340]
  Location: Cytoplasm
  Evidence for the pathway: by sequence model

Sub-pathway: 4-methyl-5-(2-phosphoethyl)-thiazole from 5-(2-hydroxyethyl)-4-methylthiazole
Step 1 of 1: Hydroxyethylthiazole kinase, gene thiM (SeSA_A2383), UniProt B4TNK3, EC 2.7.1.50
  5-(2-hydroxyethyl)-4-methylthiazole + ATP = 4-methyl-5-(2-phosphooxyethyl)-thiazole + ADP + H(+) [RHEA:24212]
  Cofactors: Mg(2+)
  Evidence for the pathway: by sequence model

Sub-pathway: thiamine phosphate from 4-amino-2-methyl-5-diphosphomethylpyrimidine and 4-methyl-5-(2-phosphoethyl)-thiazole
Step 1 of 1: Thiamine-phosphate synthase, gene thiE (SeSA_A4373), UniProt B4TQK3, EC 2.5.1.3
  2-[(2R,5Z)-2-carboxy-4-methylthiazol-5(2H)-ylidene]ethyl phosphate + 4-amino-2-methyl-5-(diphosphooxymethyl)pyrimidine + 2 H(+) = thiamine phosphate + CO2 + diphosphate [RHEA:47844]
  2-(2-carboxy-4-methylthiazol-5-yl)ethyl phosphate + 4-amino-2-methyl-5-(diphosphooxymethyl)pyrimidine + 2 H(+) = thiamine phosphate + CO2 + diphosphate [RHEA:47848]
  4-methyl-5-(2-phosphooxyethyl)-thiazole + 4-amino-2-methyl-5-(diphosphooxymethyl)pyrimidine + H(+) = thiamine phosphate + diphosphate [RHEA:22328]
  Cofactors: Mg(2+)
  Evidence for the pathway: by sequence model

Sub-pathway: thiamine phosphate from thiamine
Step 1 of 1: Thiamine kinase, gene thiK (SeSA_A1284), UniProt B4TTH8, EC 2.7.1.89
  thiamine + ATP => thiamine phosphate + ADP + H(+) [RHEA:12012]
  Function: Catalyzes the ATP-dependent phosphorylation of thiamine to thiamine phosphate. Is involved in thiamine salvage.
  Evidence for the pathway: by sequence model

Pathway: thiamine diphosphate biosynthesis (cofactor biosynthesis) in Salmonella schwarzengrund (strain CVM19633).
